1,1-dihydroxypropan-2-one (cpd35628) in ModelSEED biochemistry

formula C3H5O3, charge -1, mass 90.079; SMILES CC(O)C(=O)[O-]; InChIKey JVTAAEKCZFNVCJ-UHFFFAOYSA-M

MetaCyc CPD-19065

Formed in:
- O2 + Acetol + Reduced flavin <=> H2O + 2 H+ + Flavin + 1,1-dihydroxypropan-2-one (rxn40600)
- H2O + 2-Oxopropanal => H+ + 1,1-dihydroxypropan-2-one (rxn47452)